A mathematical model (Saccharomyces cerevisiae)

Compartments: cell (size 1) GO:0005829; extracellular (size 1) GO:0005576

Species
- ADP [cell]: initial 1.29; CHEBI:16761; KEGG C00008
- ATP [cell]: initial 4.29; CHEBI:15422; KEGG C00002
- acetaldehyde [cell]: symbol AcAld; initial 0.178141; CHEBI:15343; KEGG C00084
- 1,3-bisphosphoglycerate [cell]: symbol BPG; initial 0.000736873; CHEBI:16001; KEGG C00236
- dihydroxyacetone phosphate [cell]: symbol DHAP; initial 0.290344; CHEBI:16108; KEGG C00111
- fructose 1,6-bisphosphate [cell]: symbol F16bP; initial 1.1458; CHEBI:28013; KEGG C05378
- fructose 6-phosphate [cell]: symbol F6P; initial 0.0588603; CHEBI:16084; KEGG C05345
- glucose 1-phosphate [cell]: symbol G1P; initial 0.134812; CHEBI:16077
- glycerol 3-phosphate [cell]: symbol G3P; initial 0.0685007; CHEBI:15978; KEGG C00093
- glucose 6-phosphate [cell]: symbol G6P; initial 0.193121; CHEBI:17665; KEGG C00668
- glyceraldehyde 3-phosphate [cell]: symbol GAP; initial 0.0789728; CHEBI:29052; KEGG C00118
- glucose [cell]: symbol GLC; initial 1.57; CHEBI:4167; KEGG C00031
- NAD [cell]: initial 1.50329; CHEBI:15846; KEGG C00003
- 2-phosphoglycerate [cell]: symbol P2G; initial 0.0169345; CHEBI:17835; KEGG C00631
- 3-phosphoglycerate [cell]: symbol P3G; initial 0.117456; CHEBI:17794; KEGG C00197
- phosphoenolpyruvate [cell]: symbol PEP; initial 0.152501; CHEBI:18021; KEGG C00074
- pyruvate [cell]: symbol PYR; initial 0.527118; CHEBI:15361; KEGG C00022
- trehalose 6-phosphate [cell]: symbol T6P; initial 0.02; CHEBI:18283
- UDP [cell]: initial 0.2815; CHEBI:17659
- UTP [cell]: initial 0.6491; CHEBI:46398
- AMP [cell]: initial 0.44; fixed; CHEBI:16027; KEGG C00020
- NADH [cell]: initial 0.0867097; fixed; CHEBI:16908; KEGG C00004
- UDP glucose [cell]: symbol UDG; initial 0.467246; fixed; CHEBI:18066
- acetate [cell]: symbol ACE; initial 55.7501; fixed; CHEBI:30089
- ethanol [cell]: symbol EtOH; initial 55.4726; fixed; CHEBI:16236; KEGG C00469
- fructose 2,6-bisphosphate [cell]: symbol F26bP; initial 0.003; fixed; CHEBI:28602; KEGG C00665
- glucose [extracellular]: symbol GLCx; initial 74; fixed; CHEBI:4167; KEGG C00031
- glycerol [cell]: symbol GLY; initial 0.15; fixed; CHEBI:17754; KEGG C00116
- succinate [cell]: symbol SUC; initial 0; fixed; CHEBI:30031; KEGG C00042
- trehalose [cell]: symbol TRH; initial 0.00384697; fixed; CHEBI:16551; KEGG C01083
- ADH1 [cell]: initial 0.0409771; fixed
- ADH5 [cell]: initial 0.0010625; fixed
- CDC19 [cell]: initial 0.512098; fixed
- ENO1 [cell]: initial 0.171593; fixed
- ENO2 [cell]: initial 0.493612; fixed
- FBA1 [cell]: initial 0.334599; fixed
- GLK1 [cell]: initial 0.0112717; fixed
- GPD1 [cell]: initial 0.00170878; fixed
- GPD2 [cell]: initial 0.000198351; fixed
- GPM1 [cell]: initial 0.1825; fixed
- HOR2 [cell]: initial 0.00136837; fixed
- HXK1 [cell]: initial 0.00419519; fixed
- HXK2 [cell]: initial 0.0153328; fixed
- PDC1 [cell]: initial 0.266953; fixed
- PDC5 [cell]: initial 0.00308869; fixed
- PDC6 [cell]: initial 0.00163522; fixed
- PFK1 [cell]: initial 0.0116963; fixed
- PFK2 [cell]: initial 0.00975916; fixed
- PGI1 [cell]: initial 0.0345727; fixed
- PGK1 [cell]: initial 0.0644142; fixed
- PGM1 [cell]: initial 0.000815574; fixed; SGD S000001610; UniProt P33401 PGM1
- PGM2 [cell]: initial 0.000314672; fixed; SGD S000004711; UniProt P37012 PGM2
- PYK2 [cell]: initial 0.00151748; fixed
- RHR2 [cell]: initial 0.0127951; fixed
- TDH1 [cell]: initial 0.0877162; fixed
- TDH2 [cell]: initial 0; fixed
- TDH3 [cell]: initial 1.0511; fixed
- TPI1 [cell]: initial 0.0735895; fixed
- TPS1 [cell]: initial 0.00084812; fixed; SGD S000000330; UniProt Q00764 TPS1
- TPS2 [cell]: initial 0.000664963; fixed; SGD S000002481; UniProt P31688 TPS2
- UGP1 [cell]: initial 0.00155053; fixed; SGD S000001518; UniProt P32861 UGP1

Reactions
1. alcohol dehydrogenase (biochemical reaction): acetaldehyde [cell] + NADH [cell] <=> ethanol [cell] + NAD [cell]
   modifiers: ADH1 [cell], ADH5 [cell], acetaldehyde [cell], NADH [cell], ethanol [cell], NAD [cell]
   rate = cell * rmm_bb(AcAld, NADH, EtOH, NAD, Vmax, Kacald, Kiacald, Knadh, Kinadh, Ketoh, Kietoh, Knad, Kinad, Keq)
   with Vmax = 111.335 mM per second, Ketoh = 17 mM, Kinad = 0.92 mM, Keq = 14492.8, Knad = 0.17 mM, Knadh = 0.11 mM, Kinadh = 0.031 mM, Kacald = 1.11 mM, Kiacald = 1.1 mM, Kietoh = 90 mM
   KEGG R00754, EC 1.1.1.1, GO:0004022
2. adenylate kinase (biochemical reaction): 2 ADP [cell] <=> ATP [cell] + AMP [cell]
   modifiers: ADP [cell], AMP [cell], ATP [cell]
   rate = cell * rma(ADP * ADP, AMP * ATP, k, Keq)
   with k = 0.75 per mM per second, Keq = 0.45
   EC 2.7.4.3, GO:0004017, KEGG R00127
3. ATPase (biochemical reaction): ATP [cell] => ADP [cell]
   modifier: ATP [cell]
   rate = cell * imm1_np(ATP, Vmax, Katp)
   with Vmax = 1.13333 mM per second, Katp = 3 mM
   GO:0016887
4. enolase [ENO1] (biochemical reaction): 2-phosphoglycerate [cell] <=> phosphoenolpyruvate [cell]
   modifiers: ENO1 [cell] (raises the rate), 2-phosphoglycerate [cell], phosphoenolpyruvate [cell]
   rate = cell * rmm1(P2G, PEP, ENO1 * kcat, Kp2g, Kpep, Keq_ENO)
   with kcat = 7.6 per second, Kp2g = 0.043 mM, Kpep = 0.5 mM
   KEGG R00658, EC 4.2.1.11, GO:0004634
5. enolase [ENO2] (biochemical reaction): 2-phosphoglycerate [cell] <=> phosphoenolpyruvate [cell]
   modifiers: ENO2 [cell] (raises the rate), 2-phosphoglycerate [cell], phosphoenolpyruvate [cell]
   rate = cell * rmm1(P2G, PEP, ENO2 * kcat, Kp2g, Kpep, Keq_ENO)
   with kcat = 19.87 per second, Kp2g = 0.104 mM, Kpep = 0.5 mM
   KEGG R00658, EC 4.2.1.11, GO:0004634
6. fructosebisphosphate aldolase (biochemical reaction): fructose 1,6-bisphosphate [cell] <=> dihydroxyacetone phosphate [cell] + glyceraldehyde 3-phosphate [cell]
   modifiers: FBA1 [cell] (raises the rate), fructose 1,6-bisphosphate [cell], dihydroxyacetone phosphate [cell], glyceraldehyde 3-phosphate [cell]
   rate = cell * rmm_ub(F16bP, DHAP, GAP, FBA1 * kcat, Kf16bp, Kdhap, Kgap, Kigap, Keq)
   with kcat = 4.139 per second, Kf16bp = 0.4507 mM, Keq = 0.069 mM, Kdhap = 2 mM, Kgap = 2.4 mM, Kigap = 10 mM
   KEGG R01068, EC 4.1.2.13, GO:0004332
7. glycerol 3-phosphate dehydrogenase (biochemical reaction): dihydroxyacetone phosphate [cell] + NADH [cell] <=> glycerol 3-phosphate [cell] + NAD [cell]
   modifiers: ADP [cell] (lowers the rate), ATP [cell] (lowers the rate), fructose 1,6-bisphosphate [cell] (lowers the rate), GPD1 [cell], GPD2 [cell], dihydroxyacetone phosphate [cell], NADH [cell], glycerol 3-phosphate [cell], NAD [cell]
   rate = cell * rmm2_3i(DHAP, NADH, G3P, NAD, F16bP, ATP, ADP, Vmax, Kdhap, Knadh, Kg3p, Knad, Kfbp, Katp, Kadp, Keq)
   with Vmax = 0.783333 mM per second, Knadh = 0.023 mM, Kdhap = 0.54 mM, Keq = 10000, Kfbp = 4.8 mM, Katp = 0.73 mM, Kadp = 2 mM, Knad = 0.93 mM, Kg3p = 1.2 mM
   EC 1.1.1.94, KEGG R00842
8. phosphoglyceromutase (biochemical reaction): 3-phosphoglycerate [cell] <=> 2-phosphoglycerate [cell]
   modifiers: GPM1 [cell], 3-phosphoglycerate [cell], 2-phosphoglycerate [cell]
   rate = cell * rmm1(P3G, P2G, Vmax, Kp3g, Kp2g, Keq)
   with Vmax = 43.0833 mM per second, Kp3g = 1.2 mM, Keq = 0.19, Kp2g = 0.08 mM
   EC 5.4.2.1, GO:0004619, KEGG R01518
9. glycerol 3-phosphatase (biochemical reaction): glycerol 3-phosphate [cell] => glycerol [cell]
   modifiers: HOR2 [cell], RHR2 [cell], glycerol 3-phosphate [cell]
   rate = cell * imm1_np(G3P, Vmax, Kg3p)
   with Vmax = 0.883333 mM per second, Kg3p = 3.5 mM
   EC 3.1.3.21, KEGG R00841
10. hexokinase [GLK1] (biochemical reaction): glucose [cell] + ATP [cell] <=> glucose 6-phosphate [cell] + ADP [cell]
   modifiers: GLK1 [cell] (raises the rate), glucose [cell], ATP [cell], glucose 6-phosphate [cell], ADP [cell]
   rate = cell * rmm2(GLC, ATP, G6P, ADP, GLK1 * kcat, Kglc, Katp, Kg6p, Kadp, Keq_HXK)
   with kcat = 0.0721 per second, Kglc = 0.0106 mM, Katp = 0.865 mM, Kg6p = 30 mM, Kadp = 0.23 mM
   KEGG R02848, EC 2.7.1.1, GO:0004396
11. hexokinase [HXK1] (biochemical reaction): glucose [cell] + ATP [cell] <=> glucose 6-phosphate [cell] + ADP [cell]
   modifiers: HXK1 [cell] (raises the rate), trehalose 6-phosphate [cell] (lowers the rate), glucose [cell], ATP [cell], glucose 6-phosphate [cell], ADP [cell]
   rate = cell * hxk_t6p(GLC, ATP, G6P, ADP, T6P, HXK1 * kcat, Kglc, Katp, Kg6p, Kadp, Kit6p, Keq_HXK)
   with kcat = 10.2 per second, Kglc = 0.15 mM, Katp = 0.293 mM, Kg6p = 30 mM, Kadp = 0.23 mM, Kit6p = 0.2 mM
   KEGG R02848, EC 2.7.1.1, GO:0004396
12. hexokinase [HXK2] (biochemical reaction): glucose [cell] + ATP [cell] <=> glucose 6-phosphate [cell] + ADP [cell]
   modifiers: HXK2 [cell] (raises the rate), trehalose 6-phosphate [cell] (lowers the rate), glucose [cell], ATP [cell], glucose 6-phosphate [cell], ADP [cell]
   rate = cell * hxk_t6p(GLC, ATP, G6P, ADP, T6P, HXK2 * kcat, Kglc, Katp, Kg6p, Kadp, Kit6p, Keq_HXK)
   with kcat = 63.1 per second, Kglc = 0.2 mM, Katp = 0.195 mM, Kg6p = 30 mM, Kadp = 0.23 mM, Kit6p = 0.04 mM
   KEGG R02848, EC 2.7.1.1, GO:0004396
13. pyruvate decarboxylase [PDC1] (biochemical reaction): pyruvate [cell] => acetaldehyde [cell]
   modifiers: PDC1 [cell] (raises the rate), pyruvate [cell]
   rate = cell * imm1_np(PYR, PDC1 * kcat, Kpyr)
   with kcat = 12.14 per second, Kpyr = 8.5 mM
   KEGG R00636, EC 4.1.1.1, GO:0004737
14. pyruvate decarboxylase [PDC5] (biochemical reaction): pyruvate [cell] => acetaldehyde [cell]
   modifiers: PDC5 [cell] (raises the rate), pyruvate [cell]
   rate = cell * imm1_np(PYR, PDC5 * kcat, Kpyr)
   with kcat = 10.32 per second, Kpyr = 7.08 mM
   KEGG R00636, EC 4.1.1.1, GO:0004737
15. pyruvate decarboxylase [PDC6] (biochemical reaction): pyruvate [cell] => acetaldehyde [cell]
   modifiers: PDC6 [cell] (raises the rate), pyruvate [cell]
   rate = cell * imm1_np(PYR, PDC6 * kcat, Kpyr)
   with kcat = 9.21 per second, Kpyr = 2.92 mM
   KEGG R00636, EC 4.1.1.1, GO:0004737
16. phosphofructokinase (biochemical reaction): ATP [cell] + fructose 6-phosphate [cell] => ADP [cell] + fructose 1,6-bisphosphate [cell]
   modifiers: AMP [cell] (raises the rate), fructose 2,6-bisphosphate [cell] (raises the rate), PFK1 [cell], PFK2 [cell], fructose 6-phosphate [cell], ATP [cell], fructose 1,6-bisphosphate [cell], ADP [cell]
   rate = cell * pfk_keq(F6P, ATP, F16bP, ADP, AMP, F26bP, min(PFK1, PFK2) * kcat, gR, Kf6p, Katp, L0, Ciatp, Kiatp, Camp, Kamp, Cf26, Kf26, Cf16, Kf16, Catp, Kadp, Keq)
   with kcat = 209.6 per second, gR = 5.12, Kf6p = 0.1 mM, Katp = 0.71 mM, L0 = 0.66, Ciatp = 100, Kiatp = 0.65 mM, Camp = 0.0845, Kamp = 0.0995 mM, Cf26 = 0.0174, Kf26 = 0.000682 mM, Cf16 = 0.397, Kf16 = 0.111 mM, Catp = 3, Kadp = 1 mM, Keq = 800
   EC 2.7.1.11, GO:0003872, KEGG R00756
17. phosphoglucose isomerase (biochemical reaction): glucose 6-phosphate [cell] <=> fructose 6-phosphate [cell]
   modifiers: PGI1 [cell] (raises the rate), glucose 6-phosphate [cell], fructose 6-phosphate [cell]
   rate = cell * rmm1(G6P, F6P, PGI1 * kcat, Kg6p, Kf6p, Keq)
   with kcat = 487.36 per second, Kg6p = 1.0257 mM, Keq = 0.29, Kf6p = 0.307 mM
   KEGG R00771, EC 5.3.1.9, GO:0004347
18. 3-phosphoglycerate kinase (biochemical reaction): ADP [cell] + 1,3-bisphosphoglycerate [cell] <=> ATP [cell] + 3-phosphoglycerate [cell]
   modifiers: PGK1 [cell], 1,3-bisphosphoglycerate [cell], ADP [cell], 3-phosphoglycerate [cell], ATP [cell]
   rate = cell * rmm2(BPG, ADP, P3G, ATP, Vmax, Kbpg, Kadp, Kp3g, Katp, Keq)
   with Vmax = 259.22 mM per second, Keq = 3200, Kp3g = 0.53 mM, Katp = 0.3 mM, Kbpg = 0.003 mM, Kadp = 0.2 mM
   KEGG R01512, EC 2.7.2.3, GO:0004618
19. phosphoglucomutase (biochemical reaction): glucose 6-phosphate [cell] <=> glucose 1-phosphate [cell]
   modifiers: PGM1 [cell], PGM2 [cell], glucose 6-phosphate [cell], glucose 1-phosphate [cell]
   rate = rescale_TRH * cell * rmm1(G6P, G1P, Vmax, Kg6p, Kg1p, Keq)
   with Vmax = 0.00590833 mM per second, Kg6p = 0.05 mM, Kg1p = 0.023 mM, Keq = 0.1667
   EC 5.4.2.2
20. pyruvate kinase (biochemical reaction): ADP [cell] + phosphoenolpyruvate [cell] <=> ATP [cell] + pyruvate [cell]
   modifiers: CDC19 [cell], PYK2 [cell], phosphoenolpyruvate [cell], ADP [cell], pyruvate [cell], ATP [cell]
   rate = cell * rmm2(PEP, ADP, PYR, ATP, Vmax, Kpep, Kadp, Kpyr, Katp, Keq)
   with Vmax = 16.6667 mM per second, Kpep = 0.14 mM, Kadp = 0.53 mM, Keq = 6500, Kpyr = 21 mM, Katp = 1.5 mM
   KEGG R00200, EC 2.7.1.40, GO:0004743
21. glyceraldehyde phosphate dehydrogenase [TDH1] (biochemical reaction): glyceraldehyde 3-phosphate [cell] + NAD [cell] <=> 1,3-bisphosphoglycerate [cell] + NADH [cell]
   modifiers: TDH1 [cell] (raises the rate), glyceraldehyde 3-phosphate [cell], NAD [cell], 1,3-bisphosphoglycerate [cell], NADH [cell]
   rate = cell * rmm2(GAP, NAD, BPG, NADH, TDH1 * kcat, Kgap, Knad, Kbpg, Knadh, Keq_TDH)
   with kcat = 19.12 per second, Kgap = 0.495 mM, Knad = 0.09 mM, Kbpg = 0.0098 mM, Knadh = 0.06 mM
   KEGG R01061, EC 1.2.1.12, GO:0004365
22. glyceraldehyde phosphate dehydrogenase [TDH2] (biochemical reaction): glyceraldehyde 3-phosphate [cell] + NAD [cell] <=> 1,3-bisphosphoglycerate [cell] + NADH [cell]
   modifiers: TDH2 [cell] (raises the rate), glyceraldehyde 3-phosphate [cell], NAD [cell], 1,3-bisphosphoglycerate [cell], NADH [cell]
   rate = cell * rmm2(GAP, NAD, BPG, NADH, TDH2 * kcat, Kgap, Knad, Kbpg, Knadh, Keq_TDH)
   with kcat = 8.633 per second, Kgap = 0.77 mM, Knad = 0.09 mM, Kbpg = 0.0098 mM, Knadh = 0.06 mM
   KEGG R01061, EC 1.2.1.12, GO:0004365
23. glyceraldehyde phosphate dehydrogenase [TDH3] (biochemical reaction): glyceraldehyde 3-phosphate [cell] + NAD [cell] <=> 1,3-bisphosphoglycerate [cell] + NADH [cell]
   modifiers: TDH3 [cell] (raises the rate), glyceraldehyde 3-phosphate [cell], NAD [cell], 1,3-bisphosphoglycerate [cell], NADH [cell]
   rate = cell * rmm2(GAP, NAD, BPG, NADH, TDH3 * kcat, Kgap, Knad, Kbpg, Knadh, Keq_TDH)
   with kcat = 18.162 per second, Kgap = 0.423 mM, Knad = 0.09 mM, Kbpg = 0.909 mM, Knadh = 0.06 mM
   KEGG R01061, EC 1.2.1.12, GO:0004365
24. triosephosphate isomerase (biochemical reaction): dihydroxyacetone phosphate [cell] <=> glyceraldehyde 3-phosphate [cell]
   modifiers: TPI1 [cell], dihydroxyacetone phosphate [cell], glyceraldehyde 3-phosphate [cell]
   rate = cell * rma(DHAP, GAP, k, Keq)
   with k = 7500 per second, Keq = 0.045
   KEGG R01015, EC 5.3.1.1, GO:0004807
25. T6P phosphatase (biochemical reaction): trehalose 6-phosphate [cell] => trehalose [cell]
   modifiers: TPS1 [cell], TPS2 [cell], trehalose 6-phosphate [cell]
   rate = rescale_TRH * cell * imm1_np(T6P, Vmax, Kt6p)
   with Vmax = 0.108333 mM per second, Kt6p = 0.5 mM
   EC 3.1.3.12
26. T6P synthase (biochemical reaction): glucose 6-phosphate [cell] + UDP glucose [cell] => trehalose 6-phosphate [cell] + UDP [cell]
   modifiers: TPS1 [cell], TPS2 [cell], glucose 6-phosphate [cell], UDP glucose [cell]
   rate = rescale_TRH * cell * imm2_np(G6P, UDG, Vmax, Kg6p, Kudg)
   with Vmax = 0.02285 mM per second, Kg6p = 3.8 mM, Kudg = 0.886 mM
   EC 2.4.1.15
27. UDP glucose phosphorylase (biochemical reaction): glucose 1-phosphate [cell] + UTP [cell] => UDP glucose [cell]
   modifiers: UGP1 [cell], UTP [cell], glucose 1-phosphate [cell], UDP glucose [cell]
   rate = rescale_TRH * cell * ugp_fun(UTP, G1P, UDG, Vmax, Kutp, Kiutp, Kg1p, Kiudg)
   with Vmax = 0.613667 mM per second, Kutp = 0.11 mM, Kiutp = 0.11 mM, Kg1p = 0.32 mM, Kiudg = 0.0035 mM
   EC 2.7.7.9
28. acetate branch (biochemical reaction): acetaldehyde [cell] + NAD [cell] => acetate [cell] + NADH [cell]
   modifiers: acetaldehyde [cell], NAD [cell]
   rate = cell * ima(AcAld * NAD, k)
   with k = 0.0055434 per mM per second
   GO:0006105
29. succinate branch (biochemical reaction): pyruvate [cell] + 3 NAD [cell] => 0.75 succinate [cell] + 3 NADH [cell]
   modifiers: pyruvate [cell], NAD [cell]
   rate = cell * ima(PYR * NAD, k)
   with k = 0.00549664 per mM per second
   GO:0006105
30. UDP to UTP pseudoreaction (biochemical reaction): UDP [cell] + ATP [cell] => UTP [cell] + ADP [cell]
   modifiers: UDP [cell], ATP [cell]
   rate = rescale_TRH * cell * ima(UDP * ATP, k)
   with k = 0.00345027 per mM per second
31. glucose transport (transport): glucose [extracellular] <=> glucose [cell]
   modifiers: glucose [extracellular], glucose [cell]
   rate = cell * fd(GLCx, GLC, Vmax, Kglc, Ki)
   with Vmax = 3.35 mM per second, Kglc = 0.9 mM, Ki = 0.91
   GO:0015758

Rules and equations
- AMP = max(sum_AXP - ATP - ADP, 0)
- NADH = max(sum_NAD - NAD, 0)
- UDG = max(sum_UXP - UTP - UDP, 0)
- energy_charge = (ATP + ADP / 2) / sum_AXP
- fit_conc = sqrt(((1 - DHAP * volume * NA / 3496987)^2 + (1 - F16bP * volume * NA / 13800392)^2 + (1 - F6P * volume * NA / 708930)^2 + (1 - G6P * volume * NA / 2326001)^2 + (1 - GAP * volume * NA / 951170)^2 + (1 - GLC * volume * NA / 18909525)^2 + (1 - PEP * volume * NA / 1836769)^2 + (1 - PYR * volume * NA / 6348755)^2 + (1 - sum_PXG * volume * NA / 1618640)^2) / 9)
- sum_PXG = P2G + P3G

Functions
- fd(S, P, V, K, Ki) = V * (S - P) / K / (1 + S / K + P / K + Ki * S / K * P / K)
- rmm2(S1, S2, P1, P2, V, KS1, KS2, KP1, KP2, Keq) = V * (S1 * S2 / (KS1 * KS2) - P1 * P2 / (KS1 * KS2 * Keq)) / ((1 + S1 / KS1 + P1 / KP1) * (1 + S2 / KS2 + P2 / KP2))
- rmm1(S, P, V, KS, KP, Keq) = V * (S / KS - P / (KS * Keq)) / (1 + S / KS + P / KP)
- rmm_ub(S, P1, P2, V, KS, KP1, KP2, KiP2, Keq) = V * (S / KS - P1 * P2 / (KS * Keq)) / (1 + S / KS + P1 / KP1 + P2 / KP2 + S * P2 / (KS * KiP2) + P1 * P2 / (KP1 * KP2))
- rma(S, P, k, Keq) = k * (S - P / Keq)
- hill(S, Vmax, KS, nH) = Vmax * (S / KS)^nH / (1 + (S / KS)^nH)
- rmm_bb(S1, S2, P1, P2, V, KS1, KiS1, KS2, KiS2, KP1, KiP1, KP2, KiP2, Keq) = V * (S1 * S2 / (KS1 * KiS2) - P1 * P2 / (KS1 * KiS2 * Keq)) / (1 + S2 / KiS2 + S1 * KS2 / (KiS2 * KS1) + P1 * KP2 / (KiP2 * KP1) + P2 / KiP2 + S1 * S2 / (KiS2 * KS1) + S2 * P1 * KP2 / (KiS2 * KiP2 * KP1) + S1 * P2 * KS2 / (KiS2 * KiP2 * KS1) + P1 * P2 / (KP1 * KiP2) + S1 * S2 * P1 / (KiS2 * KiP1 * KS1) + S1 * P1 * P2 / (KiS1 * KiP2 * KP1))
- ima(S, k) = k * S
- pfk_keq(F6P, ATP, F16bP, ADP, AMP, F26bP, Vmax, gR, Kf6p, Katp, L0, Ciatp, Kiatp, Camp, Kamp, Cf26, Kf26, Cf16, Kf16, Catp, Kadp, Keq) = Vmax * gR * F6P / Kf6p * ATP / Katp * (1 - F16bP * ADP / (F6P * ATP) / Keq) * (1 + F6P / Kf6p + ATP / Katp + gR * F6P / Kf6p * ATP / Katp + F16bP / Kf16 + ADP / Kadp + gR * F16bP / Kf16 * ADP / Kadp) / ((1 + F6P / Kf6p + ATP / Katp + gR * F6P / Kf6p * ATP / Katp + F16bP / Kf16 + ADP / Kadp + gR * F16bP / Kf16 * ADP / Kadp)^2 + L0 * ((1 + Ciatp * ATP / Kiatp) / (1 + ATP / Kiatp))^2 * ((1 + Camp * AMP / Kamp) / (1 + AMP / Kamp))^2 * ((1 + Cf26 * F26bP / Kf26 + Cf16 * F16bP / Kf16) / (1 + F26bP / Kf26 + F16bP / Kf16))^2 * (1 + Catp * ATP / Katp)^2)
- max(a, b) = (a + b + abs(a - b)) / 2
- imm1_np(S, V, KS) = V * S / KS / (1 + S / KS)
- rmm2_3i(S1, S2, P1, P2, i1, i2, i3, V, KS1, KS2, KP1, KP2, Ki1, Ki2, Ki3, Keq) = V / (KS1 * KS2) * (S1 * S2 - P1 * P2 / Keq) / ((1 + i1 / Ki1 + i2 / Ki2 + i3 / Ki3) * (1 + S1 / KS1 + P1 / KP1) * (1 + S2 / KS2 + P2 / KP2))
- min(a, b) = (a + b - abs(a - b)) / 2
- imm2_np(S1, S2, V, KS1, KS2) = V * S1 * S2 / (KS1 * KS2) / ((1 + S1 / KS1) * (1 + S2 / KS2))
- ugp_fun(UTP, G1P, UDG, Vmax, Kutp, Kiutp, Kg1p, Kiudg) = Vmax * UTP * G1P / (Kutp * Kg1p) / (Kiutp / Kutp + UTP / Kutp + G1P / Kg1p + UTP * G1P / (Kutp * Kg1p) + Kiutp / Kutp * UDG / Kiudg + G1P * UDG / (Kg1p * Kiudg))
- hxk_t6p(S1, S2, P1, P2, I, V, KS1, KS2, KP1, KP2, KI, Keq) = V * (S1 * S2 / (KS1 * KS2) - P1 * P2 / (KS1 * KS2 * Keq)) / ((1 + S1 / KS1 + P1 / KP1 + I / KI) * (1 + S2 / KS2 + P2 / KP2))

Parameters
Keq_ENO = 6.7; Keq_HXK = 2000; Keq_TDH = 0.00533413; NA (Avogadro constant) = 6.02214e+20 per mmol; rescale_TRH = 38.8857; sum_AXP = 6.02 mM; sum_NAD = 1.59 mM; sum_UXP = 1.39785 mM; volume = 2e-14 litre

Initial assignments
- ADH1 = 493540 / volume / NA
- ADH5 = 12797 / volume / NA
- ACE = 671469373 / volume / NA
- CDC19 = 6167846 / volume / NA
- DHAP = 3496987 / volume / NA
- EtOH = 668127260 / volume / NA
- ENO1 = 2066714 / volume / NA
- ENO2 = 5945196 / volume / NA
- F16bP = 13800392 / volume / NA
- F6P = 708930 / volume / NA
- FBA1 = 4030000 / volume / NA
- G6P = 2326001 / volume / NA
- GAP = 951170 / volume / NA
- GLC = 18909525 / volume / NA
- GPM1 = 2198082 / volume / NA
- GLK1 = 135760 / volume / NA
- G3P = 825042 / volume / NA
- GPD1 = 20581 / volume / NA
- GPD2 = 2389 / volume / NA
- G1P = 1623715 / volume / NA
- HXK1 = 50528 / volume / NA
- HXK2 = 184673 / volume / NA
- HOR2 = 16481 / volume / NA
- PEP = 1836769 / volume / NA
- PYR = 6348755 / volume / NA
- PDC1 = 3215253 / volume / NA
- PDC5 = 37201 / volume / NA
- PDC6 = 19695 / volume / NA
- PFK1 = 140873 / volume / NA
- PFK2 = 117542 / volume / NA
- PGI1 = 416403 / volume / NA
- PGK1 = 775823 / volume / NA
- PYK2 = 18277 / volume / NA
- PGM1 = 9823 / volume / NA
- PGM2 = 3790 / volume / NA
- RHR2 = 154108 / volume / NA
- TRH = 46334 / volume / NA
- TDH1 = 1056478 / volume / NA
- TDH3 = 12659757 / volume / NA
- TPI1 = 886332 / volume / NA
- TPS1 = 10215 / volume / NA
- TPS2 = 8009 / volume / NA
- UGP1 = 18675 / volume / NA

This is Smallbone2013 - Glycolysis in S.cerevisiae - Iteration 12 (BioModels MODEL1303260012).

Organism: Saccharomyces cerevisiae

Smallbone2013 - Glycolysis in S.cerevisiae - Iteration 12
This model is described in the article:
A model of yeast glycolysis based on a consistent kinetic characterization of all its enzymes
Kieran Smallbone, Hanan L. Messiha, Kathleen M. Carroll, Catherine L. Winder, Naglis Malys, Warwick B. Dunn, Ettore Murabito, Neil Swainston, Joseph O. Dada, Farid Khan, Pınar Pir, Evangelos Simeonidis, Irena Spasić, Jill Wishart, Dieter Weichart, Neil W. Hayes, Daniel Jameson, David S. Broomhead, Stephen G. Oliver, Simon J. Gaskell, John E.G. McCarthy, Norman W. Paton, Hans V. Westerhoff, Douglas B. Kell, Pedro Mendes
FEBS Letters (in press)
Abstract:
We present an experimental and computational pipeline for the generation of kinetic models of metabolism, and demonstrate its application to glycolysis in Saccharomyces cerevisiae. Starting from an approximate mathematical model, we employ a “cycle of knowledge” strategy, identifying the steps with most control over flux. Kinetic parameters of the individual isoenzymes within these steps are measured experimentally under a standardised set of conditions. Experimental strategies are applied to establish a set of in vivo concentrations for isoenzymes and metabolites. The data are integrated into a mathematical model that is used to predict a new set of metabolite concentrations and reevaluate the control properties of the system. This bottom-up modelling study reveals that control over the metabolic network most directly involved in yeast glycolysis is more widely distributed than previously thought.